Organism: Synechococcus sp. (strain CC9605)

Sub-pathway: isopentenyl diphosphate from 1-deoxy-D-xylulose 5-phosphate
Step 1 of 6: 1-deoxy-D-xylulose 5-phosphate reductoisomerase, gene dxr (Syncc9605_1970), UniProt Q3AI71, EC 1.1.1.267
  1-deoxy-D-xylulose 5-phosphate + NADPH + H(+) => 2-C-methyl-D-erythritol 4-phosphate + NADP(+) [RHEA:13717]
  Cofactors: Mg(2+), Mn(2+)
  Evidence for the pathway: by sequence model
Step 2 of 6: 2-C-methyl-D-erythritol 4-phosphate cytidylyltransferase, gene ispD (Syncc9605_0620), UniProt Q3ALY8, EC 2.7.7.60
  2-C-methyl-D-erythritol 4-phosphate + CTP + H(+) = 4-CDP-2-C-methyl-D-erythritol + diphosphate [RHEA:13429]
  Function: Catalyzes the formation of 4-diphosphocytidyl-2-C-methyl-D-erythritol from CTP and 2-C-methyl-D-erythritol 4-phosphate (MEP).
  Evidence for the pathway: by sequence model
Step 3 of 6: 4-diphosphocytidyl-2-C-methyl-D-erythritol kinase, gene ispE (Syncc9605_1188), UniProt Q3AKD9, EC 2.7.1.148
  4-CDP-2-C-methyl-D-erythritol + ATP = 4-CDP-2-C-methyl-D-erythritol 2-phosphate + ADP + H(+) [RHEA:18437]
  Evidence for the pathway: by sequence model
Step 5 of 6: 4-hydroxy-3-methylbut-2-en-1-yl diphosphate synthase (ferredoxin), gene ispG (Syncc9605_1298), UniProt Q3AK30, EC 1.17.7.1
  (2E)-4-hydroxy-3-methylbut-2-enyl diphosphate + 2 oxidized [2Fe-2S]-[ferredoxin] + H2O = 2-C-methyl-D-erythritol 2,4-cyclic diphosphate + 2 reduced [2Fe-2S]-[ferredoxin] + H(+) [RHEA:26119]
  Cofactors: [4Fe-4S] cluster
  Function: Converts 2C-methyl-D-erythritol 2,4-cyclodiphosphate (ME-2,4cPP) into 1-hydroxy-2-methyl-2-(E)-butenyl 4-diphosphate.
  Evidence for the pathway: by sequence model
Step 6 of 6: 4-hydroxy-3-methylbut-2-enyl diphosphate reductase, gene ispH (Syncc9605_0246), UniProt Q3AN10, EC 1.17.7.4
  isopentenyl diphosphate + 2 oxidized [2Fe-2S]-[ferredoxin] + H2O = (2E)-4-hydroxy-3-methylbut-2-enyl diphosphate + 2 reduced [2Fe-2S]-[ferredoxin] + 2 H(+) [RHEA:24488]
  dimethylallyl diphosphate + 2 oxidized [2Fe-2S]-[ferredoxin] + H2O = (2E)-4-hydroxy-3-methylbut-2-enyl diphosphate + 2 reduced [2Fe-2S]-[ferredoxin] + 2 H(+) [RHEA:24825]
  Cofactors: [4Fe-4S] cluster
  Function: Catalyzes the conversion of 1-hydroxy-2-methyl-2-(E)-butenyl 4-diphosphate (HMBPP) into a mixture of isopentenyl diphosphate (IPP) and dimethylallyl diphosphate (DMAPP). Acts in the terminal step of the DOXP/MEP pathway for isoprenoid precursor biosynthesis.
  Evidence for the pathway: by sequence model

Pathway: isopentenyl diphosphate biosynthesis via DXP pathway (isoprenoid biosynthesis) in Synechococcus sp. (strain CC9605).
